MNXR133539: exo-(1->4)-alpha-D-glucan lyase

Reaction: 1,5-anhydro-D-fructose (MNXM1060) + 4-Chloro-2-nitrophenol (MNXM164291) = 4-Chloro-2-nitrophenyl-alpha-D-glucopyranoside (MNXM166331)
Not balanced or not checked.
EC numbers: 4.2.2.13 (exo-(1->4)-alpha-D-glucan lyase)

The same reaction in each source database:
- SABIO-RK 7903: 4-Chloro-2-nitrophenyl-alpha-D-glucopyranoside = 1,5-Anhydro-D-fructose + 4-Chloro-2-nitrophenol
